Complex: PCNA-PAF complex
Species: Homo sapiens
Database: CORUM
Functions: nucleus; mitochondrion; DNA repair; apoptotic process; cell cycle
Purification: coimmunoprecipitation
Reference: PMID 16288740

Subunits (2):
- PCLAF (PCNA clamp associated factor): PCNA-associated factor
- PCNA (proliferating cell nuclear antigen): Proliferating cell nuclear antigen
